Reaction: UWM6 <=> 2,3-Dehydro-UWM6 + H2O
KEGG reaction R09342

Equation
UWM6 <=> 2,3-Dehydro-UWM6 + H2O

Compounds
* H2O (C00001, H2O)
* UWM6 (C18678, C19H18O6)
* 2,3-Dehydro-UWM6 (C18679, C19H16O5)

Substrate-product pairs
* UWM6 / 2,3-Dehydro-UWM6 (RC02488)

Pathways
* Biosynthesis of type II polyketide products (map01057)
* Biosynthesis of secondary metabolites (map01110)

Orthologs
* oxygenase (jadF, K15927)
